Pathway figure: Molecular Mechanisms Underlying Intensive Care Unit-Acquired Weakness and Sarcopenia
Paper: Molecular Mechanisms Underlying Intensive Care Unit-Acquired Weakness and Sarcopenia. Marcela Kanova, et al. Int J Mol Sci. 2022 Aug;23(15):8396. PMC9368893, F3
Automatic matches of the figure's words to Homo sapiens gene names (unchecked): IGF1, IGF2, BAX, MTOR
Automatic matches of the figure's words to Mus musculus gene names (unchecked): Igf1, Igf2, Bax, Irs1, Irs2, Mtor

Caption: Signaling pathway of muscle protein synthesis. Insulin and insulin-like growth factors (IGF) act through phosphoinositol-3-kinase (PI3K) and Akt kinase to activate mammalian target of rapamycin (raptor mTORC1 and rictor mTORC2). Adequate supply of amino acids (leucine) in the diet activates Rag GTPase and activates raptor mTORC1, but not rictor mTORC2.
